ARHGAP18: pathway-derived functional interactions
Reactome functional interaction network. Organism: Homo sapiens.

ARHGAP18 acts on [catalysis] RHOC.